Reaction: sn-Glycerol 3-phosphate + Oleoyl-CoA <-> Coenzyme A + 1-Oleoylglycerol 3-phosphate (SABIO-RK)

Rattus norvegicus: glycerol-3-phosphate O-acyltransferase (EC 2.3.1.15), Gpam (P97564). Source: Purification and characterization of glycerophosphate acyltransferase from rat liver mitochondria (PMID 7961630).
  - Oleoyl-CoA + sn-Glycerol 3-phosphate => 1-Oleoylglycerol 3-phosphate + Coenzyme A; tissue liver; rate law Michaelis-Menten; pH 7.5, 37 °C; concentration(sn-Glycerol 3-phosphate) 0.002 M, Km(Oleoyl-CoA) 8.4e-06 M, concentration(Oleoyl-CoA) 2e-06 to 5e-05 M, Vmax 9.167e-07 mol s^-1 g^-1
  - Oleoyl-CoA + sn-Glycerol 3-phosphate => 1-Oleoylglycerol 3-phosphate + Coenzyme A; tissue liver; rate law Michaelis-Menten; pH 7.5, 37 °C; concentration(Oleoyl-CoA) 2e-06 to 5e-05 M, Vmax 5.167e-07 mol s^-1 g^-1, Km(Oleoyl-CoA) 1.51e-05 M, concentration(sn-Glycerol 3-phosphate) 0.002 M
  - sn-Glycerol 3-phosphate + Oleoyl-CoA => Coenzyme A + 1-Oleoylglycerol 3-phosphate; tissue liver; rate law Michaelis-Menten; pH 7.5, 37 °C; concentration(Oleoyl-CoA) 2e-06 to 5e-05 M, concentration(sn-Glycerol 3-phosphate) 0.002 M, Km(Oleoyl-CoA) 1.27e-05 M, Vmax 7.667e-07 mol s^-1 g^-1